PRNP (prion protein)
Signalling relations curated in SPIKE. Organism: Homo sapiens.

- Upstream: SP1 activates (+) PRNP by transcription regulation [Qin 2009, PMID 19064990]
- Upstream: LAMC1 regulates (effect not stated) PRNP. Extracted automatically from Kegg XML filespath:hsa05060
- Upstream: HSPD1 activates (+) PRNP. Extracted automatically from Kegg XML filespath:hsa05060
- Upstream: HSPA5 regulates (effect not stated) PRNP. Extracted automatically from Kegg XML filespath:hsa05060
- Upstream: APLP1 regulates (effect not stated) PRNP. Extracted automatically from Kegg XML filespath:hsa05060
- Upstream: BCL2 regulates (effect not stated) PRNP. Extracted automatically from Kegg XML filespath:hsa05060
- Upstream: RPSA regulates (effect not stated) PRNP. Extracted automatically from Kegg XML filespath:hsa05060
- Upstream: NFE2L2 regulates (effect not stated) PRNP. Extracted automatically from Kegg XML filespath:hsa05060
- Downstream: PRNP regulates (effect not stated) GFAP. Extracted automatically from Kegg XML filespath:hsa05060
- Interacts with: HSPA5 (IP) [PMID 16713569]; ERI3 (IP) [PMID 16713569]; CNTN1 (IP) [PMID 16713569]; AGO1 [PMID 18482256]; UTP4 [PMID 18482256]; NCAM2 (IP) [PMID 16713569]; APLP2 (IP) [PMID 16713569]; BCL2 (IP) [PMID 16713569]; IER3 [PMID 18482256]; MPG [PMID 18482256]; ART4 [PMID 18482256]; TBPL1 [PMID 18482256]; MTG1 [PMID 18482256]; AIFM3 [PMID 18482256]; APOE (IP) [PMID 16713569]; HSPD1 (IP) [PMID 16713569]; RNPC3 [PMID 18482256]; RBM22 [PMID 18482256]; P4HB (IP) [PMID 16713569]; MAG (IP) [PMID 16713569]; ARFGEF3 [PMID 18482256]; L1CAM (IP) [PMID 16713569]; DNM1 (IP) [PMID 16713569]; PYM1 [PMID 18482256]; TSC22D4 (IP) [PMID 16713569]
- Interacts with: PLG (IP) [PMID 16713569]; CLSTN1 (IP) [PMID 16713569]; PTRH1 [PMID 18482256]; FHL1 [PMID 18482256]; CLU (IP) [PMID 16713569]; NECTIN1 (IP) [PMID 16713569]; ADAP2 [PMID 18482256]; HOXA1 [PMID 18482256]; PSMA3 (IP) [PMID 16713569]; PDE4DIP [PMID 18482256]; CAV1 (IP) [PMID 16713569]; PRNP [PMID 16286452]; PRNP [PMID 16286452]; ADAM23 (IP) [PMID 16713569]; CASK [PMID 18482256]; HNRNPA2B1 [PMID 16294306]; NHP2 [PMID 18482256]; ATP6V0A4 [PMID 16286452]; APBB1 (IP) [PMID 16713569]; NCAM1 (IP) [PMID 16713569]; DPP6 (IP) [PMID 16713569]; STIP1 (IP) [PMID 16713569]; FGF13 [PMID 18482256]; MARK4 [PMID 18482256]; CWC15 [PMID 18482256]
- Interacts with: APP (Y2H) [PMID 17145710]; CNKSR1 [PMID 18482256]; BAG6 (IP) [PMID 16169070, 16713569]; APLP1 (IP) [PMID 16713569]; GRB2 (IP) [PMID 16713569]; PPP1R14A [PMID 18482256]; PKNOX1 [PMID 19646442]; ZKSCAN8 [PMID 18482256]; LSAMP (IP) [PMID 16713569]; CIRBP [PMID 18482256]; MOG (IP) [PMID 16713569]; SPARCL1 (IP) [PMID 16713569]